Text mining of the figure suggests these Homo sapiens genes: PHGDH, LDHA, PSAT1, PSPH, GLS2, ASS1, SHMT1, DHFR, ASNS, GOT1
Text mining of the figure suggests these Mus musculus genes: Phgdh, Ldha, Psat1, Psph, Gls2, Ass1, Shmt1, Dhfr, Asns, Got1, gs, Gs

Caption: Amino acid pathways rewired in cancer. Illustration depicting amino acid pathways linked in an intricate metabolic network. Essential amino acids, including the branched chain amino acids (BCAAs), leucine, isoleucine, and valine, are imported from the extracellular environment, in part via the LAT1 (SLC7A5) transporter. Glutamine (Gln) can be conditionally essential and is imported through ASCT2 (SLC1A5). Glutaminase enzymes (GLS1/2) convert glutamine to glutamate (Glu), which can further be converted to alpha-ketoglutarate (αKG) to enter the TCA cycle. The TCA cycle also generates intermediates, which give rise to non-essential amino acids, including aspartate and arginine. The de novo synthesis of arginine involves the conversion of citrulline to aspartate by argininosuccinate synthetase 1 (ASS1). TCA-cycle derived aspartate is converted to asparagine via ASNS, and GOT1 can convert aspartate to glutamate, which is further converted to glutamine by glutamine synthetase (GS). Serine, another non-essential amino acid, can be imported or synthesized de novo in the serine biosynthesis pathway (SBP), which diverts the 3P-glycerate (3PG) intermediate of glycolysis to generate serine via the enzymes, phosphoglycerate dehydrogenase (PHGDH), phosphoserine aminotransferase (PSAT1), and phosphoserine phosphatase (PSPH). Serine can further be converted to glycine by serine hydroxymethyltransferase (SHMT) (cytosolic SHMT1 isozyme shown above) to generate one-carbon units to fuel the folate cycle and the methionine cycles. Dihydrofolate reductase (DHFR) in the folate cycle catalyzes the reduction of dihydrofolate to tetrahydrofolate (THF). Cysteine is another non-essential amino acid that can be synthesized in the transsulfuration pathway or imported as cystine via the cystine/glutamate antiporter, system xC-. The SBP, transsulfuration pathway, along with ASS1 and glutamine metabolism have been implicated in sarcoma biology. Figure was created with BioRender.com.
Paper: Amino acid metabolism in primary bone sarcomas. Jennifer A. Jiménez, et al. Front Oncol. 2022;12:1001318. PMC9581121, F1
Pathway figure: Amino acid metabolism in primary bone sarcomas
